Voltage-dependent N-type calcium channel subunit alpha-1B (gene CACNA1B, UniProt Q00975, HMDBP07492, locus 9q34); also called BIII, Brain calcium channel III, Calcium channel, L type, alpha-1 polypeptide isoform 5, Voltage-gated calcium channel subunit alpha Cav2.2

Organism: Homo sapiens
Location: Membrane; Multi-pass membrane protein
General function: Involved in ion channel activity
Specific function: Voltage-sensitive calcium channels (VSCC) mediate the entry of calcium ions into excitable cells and are also involved in a variety of calcium-dependent processes, including muscle contraction, hormone or neurotransmitter release, gene expression, cell motility, cell division and cell death. The isoform alpha-1B gives rise to N-type calcium currents. N-type calcium channels belong to the 'high-voltage activated' (HVA) group and are blocked by omega-conotoxin-GVIA (omega-CTx-GVIA) and by omega-agatoxin- IIIA (omega-Aga-IIIA). They are however insensitive to dihydropyridines (DHP), and omega-agatoxin-IVA (omega-Aga-IVA). Calcium channels containing alpha-1B subunit may play a role in directed migration of immature neurons
Domains: Ion_trans (PF00520), Ca_chan_IQ (PF08763)

Associated metabolites:
Calcium; Gabapentin; Amlodipine; O-Desmethylverapamil (D-702) (PMID 19125880); Levetiracetam (PMID 17461889, 11879381)

Gene Ontology:
Component: voltage-gated calcium channel complex; cell part; integral to membrane; intrinsic to membrane; ion channel complex; membrane part; membrane; cation channel complex; protein complex; macromolecular complex; calcium channel complex
Function: calcium channel activity; voltage-gated calcium channel activity; cation channel activity; transmembrane transporter activity; ion channel activity; ion transmembrane transporter activity; substrate-specific transmembrane transporter activity; transporter activity
Process: transmembrane transport; cation transport; ion transport; transport; di-, tri-valent inorganic cation transport; divalent metal ion transport; calcium ion transport; establishment of localization

References:
PMID 17081983, PMID 18187866, PMID 15164053, PMID 1321501, PMID 9030575